Drug: Pueraria root (JP18)
KEGG drug D06693

Properties:
  Source: Pueraria lobata
  Component: Starch, Daidzin, Daidzein, Puerarin, Puerarinxyloside, Methyl palmitate, Dimethyl suberate, Genistein, Soyasapogenol A, Soyasapogenol B, Soyasapogenol C, Soyasapogenol D, Soyasapogenol E, Soyasapogenol F, D-Mannitol, Daizein 4',7-diglucoside, 4',6''-Di-o-acetylpuerarin, Formononetin, Kakkonein, Puerarol, Miroesterol, Allantoin, D-(+)-pinitol

Efficacy:
  Antipyretic, Antispasmodic

Classification:
  Therapeutic category of drugs in Japan > 5  Crude drugs and Chinese medicine formulations > 51  Crude drugs > 510  Crude drugs > 5100  Crude drugs
  Classification of Japanese OTC drugs > Agents for nervous and sensory systems > 01 Cold remedy (oral use)
  Risk category of Japanese OTC drugs > Second-class OTC drugs > Crude drugs > Pueraria root
  Risk category of Japanese OTC drugs > Third-class OTC drugs > Crude drugs > Pueraria root
  Traditional Chinese Medicine in Japan > Crude drugs > Diaphoretic drugs > Diaphoretic drugs pungent in flavor and cool in property
  Crude drugs > Dicot plants: rosids > Fabaceae (pea family)
  Drugs listed in the Japanese Pharmacopoeia > Crude drugs

Comment:
  Fabaceae (pea family) Pueraria root
  Major component: Puerarin
  Therapeutic category: 5100
  Product: D06693<JP>

Cross-references:
  PubChem: 47208344
